A human signalling or metabolic network element (an asterisk marks a variant)

Definition:
BPA -> ESR1/2 -> SRC -> RAS -> RAF -> MEK -> ERK

Steps:
Step 1: BPA (Bisphenol A) activates ESR1/2 (ESR1, ESR2).
Step 2: ESR1/2 activates SRC.
Step 3: SRC activates RAS (HRAS, KRAS, NRAS).
Step 4: RAS activates RAF (ARAF, BRAF, RAF1).
Step 5: RAF activates MEK (MAP2K1, MAP2K2).
Step 6: MEK activates ERK (MAPK1, MAPK3).

Genes:
- ESR1; estrogen receptor 1 (GeneID 2099)
- ESR2; estrogen receptor 2 (GeneID 2100)
- SRC; SRC proto-oncogene, non-receptor tyrosine kinase (GeneID 6714)
- HRAS; HRas proto-oncogene, GTPase (GeneID 3265)
- KRAS; KRAS proto-oncogene, GTPase (GeneID 3845)
- NRAS; NRAS proto-oncogene, GTPase (GeneID 4893)
- ARAF; A-Raf proto-oncogene, serine/threonine kinase (GeneID 369)
- BRAF; B-Raf proto-oncogene, serine/threonine kinase (GeneID 673)
- RAF1; Raf-1 proto-oncogene, serine/threonine kinase (GeneID 5894)
- MAP2K1; mitogen-activated protein kinase kinase 1 (GeneID 5604)
- MAP2K2; mitogen-activated protein kinase kinase 2 (GeneID 5605)
- MAPK1; mitogen-activated protein kinase 1 (GeneID 5594)
- MAPK3; mitogen-activated protein kinase 3 (GeneID 5595)

This network is BPA to RAS-ERK signaling pathway.
KEGG network element N01352, Homo sapiens
Type: Env factor

Pathways:
- Chemical carcinogenesis - receptor activation (hsa05207)

References:
- Murata M and Kang JH. Bisphenol A (BPA) and cell signaling pathways.
- Buteau-Lozano H et al. Xenoestrogens modulate vascular endothelial growth factor secretion in breast cancer cells through an estrogen receptor-dependent mechanism.
